Glycan: (Gal)3 (GlcNAc)1 (Man)3 (Ino-P)1
KEGG glycan G12099

## Properties
Mass: 1176 (Ino-P)
Composition: (Gal)3 (GlcNAc)1 (Man)3 (Ino-P)1

## Cross-references
CCSD
GlyTouCan: G87065VW
JCGGDB: JCGG-STR006432
